Organism: Xanthobacter autotrophicus Py2
Source: RegPrecise 3
Regulator type: Transcription factor
Regulation mode: activator
Size: 1 genes in 1 operons
Method: comparative genomics reconstruction; positions are relative to the first gene's start codon

Regulated operons:
Operon fixK
  Sites: CTCCGTAAAACTACTTAA at -104 (score 4.6); TTAAGGGCACCGACTTAA at -90 (score 4.5)
  fixK (Xaut_1746): Nitrogen fixation and oxygen response transcriptional regulator FixK, Crp family

Regulon: FixJ regulon
Biological process: Oxidative stress response
Effector: Oxygen
Regulator family: LuxR
Regulator locus tag: Xaut_1745
Regulog: FixJ - Rhizobiales
